Critical DDR Pathways for UV induced DNA Damage: (1) UV induces an intrastrand lesion, causing the replication fork to stall in S-pase
Loss of Genome Fidelity: Beta HPVs and the DNA Damage Response. Sebastian O. Wendel, et al. Front Microbiol. 2017;8:2250. PMC5694782, F1

Critical DDR Pathways for UV induced DNA Damage: (1) UV induces an intrastrand lesion, causing the replication fork to stall in S-pase. (2) Exposed ssDNA is coated with RPA, followed by recruitment of TopBP1 and ATR/ATRIP. TopBP1 accelerates autophosphorylation of ATR. Claspin and CHK1 are recruited and phosphorylated, promoting fork stabilization. (3) This leads to Rad6/Rad18 recruitment and mono-ubiquitination of PCNA (not shown), triggering the switch from high fidelity replication DNA-polymerases to y-family polymerase Polη. (4) Then, Polη replicates past the lesion and normal replication can continue after a repeated polymerase switch back to the high-fidelity replication polymerase. (5) The lesion itself is repaired by either the FA or NER pathway. (6) Prolonged stalling leads to replication fork collapse into a DSB. The MRE11, Rad50 and Nbs1 complex (not shown) is recruited to this DSB, initiating strand resection and recruitment/activation of ATM. (7) After strand resection, the exposed ssDNA is coated by RPA and ATR/ATRIP is recruited. (8) RPA is then replaced by RAD51, with the assistance of BRCA1 and BRCA2. (9) This facilitates homology-dependent single strand invasion and resolution of the lesion.

Possible Homo sapiens genes, matched automatically to the figure's text: ATR, ATRIP, TOPBP1, POLN, POLE, PCNA, RAD51, BRCA2, BRCA1, ATM
